CCL1 (SGD:S000006229)
Organism: Saccharomyces cerevisiae S288C
Type: Gene Ontology causal activity model

Annotated activities:
- CCL1 has cyclin-dependent protein serine/threonine kinase regulator activity [PMID 8230216]
- CCL1 acts in transcription by RNA polymerase II [PMID 19818408]
- CCL1 acts in positive regulation of autophagy (part of cellular response to nitrogen starvation) [PMID 26567215]
Other statements:
- CCL1 (located in mitochondrion) [PMID 16823961]
- CCL1 (part of transcription factor TFIIH holo complex) [PMID 19818408]
- CCL1 (part of transcription factor TFIIK complex) [PMID 11839796]